5-O-beta-D-Mycaminosyltylonolide
KEGG compound C12002

## Properties
* Formula: C31H51NO10
* Exact mass: 597.3513
* Mol weight: 597.74
* Sequence: 0 Mtk  1 Mtd  2 Mtd  3 Man  4 Mte  5 Etk  6 Mtk  7 Man
* Type: PK
* Organism: Streptomyces fradiae
* Gene: 0-2 tylG [UP:O33954]; 3 tylG [UP:O33955]; 4-5 tylG [UP:O33956]; 6 tylG [UP:O33957]; 7 tylG [UP:O33958]

## Reactions
* 5-O-beta-D-Mycaminosyltylonolide + dTDP-6-deoxy-D-allose <=> Demethyllactenocin + dTDP (R06451, EC 2.4.1.317)
* 20-Oxo-5-O-beta-mycaminosyltylactone + 2 Reduced ferredoxin + 2 H+ + Oxygen <=> 5-O-beta-D-Mycaminosyltylonolide + 2 Oxidized ferredoxin + H2O (R10656, EC 1.14.15.34)

## Pathways
* Biosynthesis of 12-, 14- and 16-membered macrolides (map00522)
* Metabolic pathways (map01100)
* Biosynthesis of secondary metabolites (map01110)

## Modules
* Tylosin biosynthesis, methylmalonyl-CoA + malonyl-CoA => tylactone => tylosin (M00773)

## Classification
* Lipids > PK  Polyketides > PK04 Macrolides and lactone polyketides

## Cross-references
* PubChem: 14163
* ChEBI: 77011
* NIKKAJI: J700.988G
